MNXR131855: fucosylgalactoside 3-alpha-galactosyltransferase

Reaction: UDP (MNXM1102128) + alpha-D-Galactosyl-1,3-alpha-L-fucosyl-1-p-nitrophenyl (MNXM166952) = UDP-alpha-D-galactose (MNXM1104754) + 4-nitrophenyl alpha-L-fucoside (MNXM164313)
Not balanced or not checked.
Compounds:
- UDP (MNXM1102128; chebi:58223), C9H11N2O12P2, charge -3, SMILES O=C1C=CN([C@@H]2O[C@H](COP(=O)([O-])OP(=O)([O-])[O-])[C@@H](O)[C@H]2O)C(=O)N1
- alpha-D-Galactosyl-1,3-alpha-L-fucosyl-1-p-nitrophenyl (MNXM166952; sabiorkM:28559)
- UDP-alpha-D-galactose (MNXM1104754; chebi:66914), C15H22N2O17P2, charge -2, SMILES O=C1C=CN([C@@H]2O[C@H](COP(=O)([O-])OP(=O)([O-])O[C@H]3O[C@H](CO)[C@H](O)[C@H](O)[C@H]3O)[C@@H](O)[C@H]2O)C(=O)N1
- 4-nitrophenyl alpha-L-fucoside (MNXM164313; chebi:90253), C12H15NO7, charge 0, SMILES C[C@@H]1O[C@@H](OC2=CC=C([N+](=O)[O-])C=C2)[C@@H](O)[C@H](O)[C@@H]1O
EC numbers: 2.4.1.37 (fucosylgalactoside 3-alpha-galactosyltransferase)

The same reaction in each source database:
- SABIO-RK 13220: UDP-D-galactose + p-Nitrophenyl-alpha-L-fucoside = UDP + alpha-D-Galactosyl-1,3-alpha-L-fucosyl-1-p-nitrophenyl
